Transmembrane helix (part 1 of 2)
Organism: Homo sapiens
Source: UniProt keyword, keyword

Members (5207):
1. 113, A3GALT2, A4GALT, A4GNT, A6NDX4, A6NNC1, A8MWL6, AADAC, AADACL4, AATK, ABCA1, ABCA10, ABCA12, ABCA13, ABCA2, ABCA3, ABCA4, ABCA5, ABCA6, ABCA7, ABCA8, ABCA9, ABCB1, ABCB10, ABCB11, ABCB4, ABCB5, ABCB6, ABCB7, ABCB8, ABCB9, ABCC1, ABCC10, ABCC11, ABCC12, ABCC2, ABCC3, ABCC4, ABCC5, ABCC6, ABCC8, ABCC9, ABCD1, ABCD2, ABCD3, ABCD4, ABCG1, ABCG2, ABCG4, ABCG5
2. ABCG8, ABHD1, ABHD12, ABHD13, ABHD14A, ABHD16A, ABHD2, ABHD3, ABHD6, ABO, ABTB3, ACBD5, ACE, ACE2, ACER1, ACER2, ACER3, ACKR1, ACKR2, ACKR3, ACKR4, ACP2, ACP4, ACSL1, ACSL3, ACSL4, ACSL5, ACSL6, ACVR1, ACVR1B, ACVR1C, ACVR2A, ACVR2B, ACVRL1, ADAM10, ADAM11, ADAM12, ADAM15, ADAM17, ADAM18, ADAM19, ADAM2, ADAM20, ADAM21, ADAM22, ADAM23, ADAM28, ADAM29, ADAM30, ADAM32
3. ADAM33, ADAM7, ADAM8, ADAM9, ADCK2, ADCK5, ADCY1, ADCY2, ADCY3, ADCY4, ADCY5, ADCY6, ADCY7, ADCY8, ADCY9, ADCYAP1R1, ADGRA1, ADGRA2, ADGRA3, ADGRB1, ADGRB2, ADGRB3, ADGRD1, ADGRD2, ADGRE1, ADGRE2, ADGRE3, ADGRE4P, ADGRE5, ADGRF1, ADGRF2P, ADGRF3, ADGRF4, ADGRF5, ADGRG1, ADGRG2, ADGRG3, ADGRG4, ADGRG5, ADGRG6, ADGRG7, ADGRL1, ADGRL2, ADGRL3, ADGRL4, ADGRV1, ADIG, ADIPOR1, ADIPOR2, ADORA1
4. ADORA2A, ADORA2B, ADORA3, ADRA1A, ADRA1B, ADRA1D, ADRA2A, ADRA2B, ADRA2C, ADRB1, ADRB2, ADRB3, ADTRP, AFG3L2, AGER, AGMO, AGPAT1, AGPAT2, AGPAT3, AGPAT4, AGPAT5, AGRN, AGTR1, AGTR2, AGTRAP, AIFM2, AIG1, AJAP1, ALCAM, ALDH3A2, ALG1, ALG10, ALG10B, ALG11, ALG12, ALG14, ALG2, ALG3, ALG5, ALG6, ALG8, ALG9, ALK, ALOX5AP, ALPP, AMFR, AMHR2, AMIGO1, AMIGO2, AMIGO3
5. AMN, ANKAR, ANKH, ANKLE2, ANKRD46, ANO1, ANO10, ANO2, ANO3, ANO4, ANO5, ANO6, ANO7, ANO8, ANO9, ANPEP, ANTKMT, ANTXR1, ANTXR2, ANTXRL, AOC2, AOC3, APCDD1, APCDD1L, APH1A, APH1B, APLNR, APLP1, APLP2, APMAP, APOLD1, APOO, APOOL, APP, APRG1, AQP1, AQP10, AQP11, AQP12A, AQP12B, AQP2, AQP3, AQP4, AQP5, AQP6, AQP7, AQP7B, AQP8, AQP9, ARB2BP
6. AREG, ARFGEF3, ARIH2OS, ARL6IP1, ARL6IP5, ARL6IP6, ARLN, ARMC10, ARMCX1, ARMCX2, ARMCX3, ARMCX4, ARMCX6, ARMH3, ARMH4, ARSH, ARV1, ASAH2, ASGR1, ASGR2, ASIC1, ASIC2, ASIC3, ASIC4, ASIC5, ASPH, ASPHD1, ASPHD2, ASPRV1, ASTN1, ASTN2, ATAD1, ATAD3A, ATF6, ATF6B, ATG9A, ATG9B, ATL1, ATL2, ATL3, ATP10A, ATP10B, ATP10D, ATP11A, ATP11B, ATP11C, ATP12A, ATP13A1, ATP13A2, ATP13A3
7. ATP13A4, ATP13A5, ATP1A1, ATP1A2, ATP1A3, ATP1A4, ATP1B1, ATP1B2, ATP1B3, ATP1B4, ATP2A1, ATP2A2, ATP2A3, ATP2B1, ATP2B2, ATP2B3, ATP2B4, ATP2C1, ATP2C2, ATP4A, ATP4B, ATP5MC1, ATP5MC2, ATP5MC3, ATP5MF, ATP5MJ, ATP5MK, ATP6AP1, ATP6AP1L, ATP6AP2, ATP6V0A1, ATP6V0A2, ATP6V0A4, ATP6V0B, ATP6V0C, ATP6V0E1, ATP6V0E2, ATP7A, ATP7B, ATP8A1, ATP8A2, ATP8B1, ATP8B2, ATP8B3, ATP8B4, ATP9A, ATP9B, ATPSCKMT, ATRAID, ATRN
8. ATRNL1, AVL9, AVPR1A, AVPR1B, AVPR2, AWAT1, AWAT2, AXL, B3GALNT1, B3GALNT2, B3GALT1, B3GALT2, B3GALT4, B3GALT5, B3GALT6, B3GALT9, B3GAT1, B3GAT2, B3GAT3, B3GLCT, B3GNT2, B3GNT3, B3GNT4, B3GNT5, B3GNT6, B3GNT7, B3GNT8, B3GNT9, B4GALNT1, B4GALNT2, B4GALNT3, B4GALNT4, B4GALT1, B4GALT2, B4GALT3, B4GALT4, B4GALT5, B4GALT6, B4GALT7, B4GAT1, BACE1, BACE2, BAK1, BAMBI, BAX, BCAM, BCAP29, BCAP31, BCL2, BCL2L1
9. BCL2L10, BCL2L13, BCS1L, BDKRB1, BDKRB2, BEAN1, BEST1, BEST2, BEST3, BEST4, BET1, BET1L, BFAR, BIK, BLCAP, BLTP1, BMPR1A, BMPR1B, BMPR2, BNIP1, BNIP3, BNIP3L, BOC, BOK, BPNT2, BRI3, BRI3BP, BRICD5, BRS3, BSCL2, BSG, BSND, BST2, BTC, BTLA, BTN1A1, BTN2A1, BTN2A2, BTN2A3P, BTN3A1, BTN3A2, BTN3A3, BTNL10P, BTNL2, BTNL3, BTNL8, BTNL9, C10orf105, C11orf24, C11orf87
10. C14orf132, C16orf54, C17orf78, C18orf15, C19orf12, C19orf18, C1GALT1, C1GALT1C1, C1GALT1C1L, C1orf115, C1orf159, C1orf162, C1orf185, C1orf210, C1orf43, C20orf141, C2CD2, C2CD2L, C2orf74, C2orf92, C3AR1, C3orf18, C3orf20, C3orf33, C3orf80, C5AR1, C5AR2, C6orf50, C6orf89, C9JQL5, C9orf57, CA12, CA14, CA9, CABP7, CACFD1, CACHD1, CACNA1A, CACNA1B, CACNA1C, CACNA1D, CACNA1E, CACNA1F, CACNA1G, CACNA1H, CACNA1I, CACNA1S, CACNA2D1, CACNA2D2, CACNA2D3
11. CACNA2D4, CACNG1, CACNG2, CACNG3, CACNG4, CACNG5, CACNG6, CACNG7, CACNG8, CADM1, CADM2, CADM3, CADM4, CALCR, CALCRL, CALHM1, CALHM2, CALHM3, CALHM4, CALHM5, CALHM6, CALN1, CALY, CAMLG, CANT1, CANX, CARD19, CASD1, CASR, CATSPER1, CATSPER2, CATSPER3, CATSPER4, CATSPERB, CATSPERD, CATSPERE, CATSPERG, CBARP, CCDC107, CCDC136, CCDC163, CCDC167, CCDC168, CCDC188, CCDC25, CCDC47, CCDC51, CCDC90B, CCKAR, CCKBR
12. CCPG1, CCR1, CCR10, CCR2, CCR3, CCR4, CCR5, CCR6, CCR7, CCR8, CCR9, CCRL2, CD101, CD151, CD163, CD163L1, CD164, CD164L2, CD180, CD19, CD1A, CD1B, CD1C, CD1D, CD1E, CD2, CD200, CD200R1, CD200R1L, CD207, CD209, CD22, CD226, CD244, CD247, CD248, CD27, CD274, CD276, CD28, CD300A, CD300C, CD300E, CD300H, CD300LB, CD300LD, CD300LF, CD300LG, CD302, CD320
13. CD33, CD34, CD36, CD37, CD38, CD3D, CD3E, CD3G, CD4, CD40, CD40LG, CD44, CD46, CD47, CD5, CD53, CD58, CD6, CD63, CD68, CD69, CD7, CD70, CD72, CD74, CD79A, CD79B, CD80, CD81, CD82, CD83, CD84, CD86, CD8A, CD8B, CD8B2, CD9, CD93, CD96, CD99, CD99L2, CDAN1, CDC14C, CDCP1, CDCP2, CDH1, CDH10, CDH11, CDH12, CDH15
14. CDH16, CDH17, CDH18, CDH19, CDH2, CDH20, CDH22, CDH23, CDH24, CDH26, CDH3, CDH4, CDH5, CDH6, CDH7, CDH8, CDH9, CDHR1, CDHR2, CDHR3, CDHR4, CDHR5, CDIPT, CDKAL1, CDON, CDRT15L2, CDS1, CDS2, CEACAM1, CEACAM19, CEACAM20, CEACAM21, CEACAM3, CEACAM4, CEBPZOS, CELSR1, CELSR2, CELSR3, CEMIP2, CEND1, CEPT1, CERS1, CERS2, CERS3, CERS4, CERS5, CERS6, CFAP65, CFAP95, CFTR
15. CH25H, CHL1, CHODL, CHPF, CHPF2, CHPT1, CHRFAM7A, CHRM1, CHRM2, CHRM3, CHRM4, CHRM5, CHRNA1, CHRNA10, CHRNA2, CHRNA3, CHRNA4, CHRNA5, CHRNA6, CHRNA7, CHRNA9, CHRNB1, CHRNB2, CHRNB3, CHRNB4, CHRND, CHRNE, CHRNG, CHST1, CHST10, CHST11, CHST12, CHST13, CHST14, CHST15, CHST2, CHST3, CHST4, CHST5, CHST6, CHST7, CHST8, CHST9, CHSY1, CHSY3, CIROP, CISD1, CISD2, CIST1, CKAP4
16. CKLF, CLCA2, CLCA4, CLCC1, CLCN1, CLCN2, CLCN3, CLCN4, CLCN5, CLCN6, CLCN7, CLCNKA, CLCNKB, CLDN1, CLDN10, CLDN11, CLDN12, CLDN14, CLDN15, CLDN16, CLDN17, CLDN18, CLDN19, CLDN2, CLDN20, CLDN22, CLDN23, CLDN24, CLDN25, CLDN3, CLDN34, CLDN4, CLDN5, CLDN6, CLDN7, CLDN8, CLDN9, CLDND1, CLDND2, CLEC10A, CLEC12A, CLEC12B, CLEC14A, CLEC17A, CLEC1A, CLEC1B, CLEC2A, CLEC2B, CLEC2D, CLEC2L
17. CLEC4A, CLEC4C, CLEC4D, CLEC4E, CLEC4F, CLEC4G, CLEC4M, CLEC5A, CLEC6A, CLEC7A, CLEC9A, CLECL1P, CLGN, CLIC1, CLIC2, CLIC3, CLIC4, CLIC5, CLIC6, CLMN, CLMP, CLN3, CLN5, CLN6, CLN8, CLPTM1, CLPTM1L, CLRN1, CLRN2, CLRN3, CLSTN1, CLSTN2, CLSTN3, CLTRN, CMKLR1, CMKLR2, CMTM1, CMTM2, CMTM3, CMTM4, CMTM5, CMTM6, CMTM7, CMTM8, CNEP1R1, CNGA1, CNGA2, CNGA3, CNGA4, CNGB1
18. CNGB3, CNIH1, CNIH2, CNIH3, CNIH4, CNMD, CNNM1, CNNM2, CNNM3, CNNM4, CNPPD1, CNR1, CNR2, CNST, CNTNAP1, CNTNAP2, CNTNAP3, CNTNAP3B, CNTNAP4, CNTNAP5, COA1, COA3, COL13A1, COL17A1, COL23A1, COL25A1, COLCA1, COLEC12, COMT, COMTD1, COQ2, COQ8A, COQ8B, CORIN, COX10, COX11, COX14, COX15, COX16, COX18, COX20, COX4I1, COX4I2, COX6A1, COX6A2, COX6C, COX7A1, COX7A2, COX7A2L, COX7B
19. COX7B2, COX7C, COX8A, COX8C, CPD, CPLANE1, CPT1A, CPT1B, CPT1C, CR1, CR2, CRB1, CRB2, CRB3, CREB3, CREB3L1, CREB3L2, CREB3L3, CREB3L4, CRELD1, CRHR1, CRHR2, CRIM1, CRLF2, CRLS1, CRTAM, CSF1, CSF1R, CSF2RA, CSF2RB, CSF3R, CSGALNACT1, CSGALNACT2, CSMD1, CSMD2, CSMD3, CSPG4, CSPG5, CT83, CTAGE1, CTAGE15, CTAGE4, CTAGE6, CTAGE8, CTAGE9, CTDNEP1, CTLA4, CTNS, CTXN1, CTXN2
20. CTXN3, CTXND1, CTXND2, CUX1, CUZD1, CWH43, CX3CL1, CX3CR1, CXADR, CXCL16, CXCR1, CXCR2, CXCR3, CXCR4, CXCR5, CXCR6, CXorf1, CXorf66, CYB561, CYB561A3, CYB561D1, CYB561D2, CYB5A, CYB5B, CYB5R1, CYBA, CYBB, CYBC1, CYBRD1, CYC1, CYP19A1, CYP20A1, CYP26C1, CYP2D7, CYP2U1, CYP39A1, CYP3A4, CYP46A1, CYP4F11, CYP4F12, CYP4F22, CYP4F3, CYP4F8, CYP4V2, CYP4X1, CYP4Z1, CYP4Z2P, CYP51A1, CYP7A1, CYP7B1
21. CYP8B1, CYSLTR1, CYSLTR2, CYSTM1, CYYR1, DAD1, DAG1, DAGLA, DAGLB, DBH, DCAF17, DCBLD1, DCBLD2, DCC, DCD, DCHS1, DCHS2, DCST1, DCST2, DCSTAMP, DCT, DDOST, DDR1, DDR2, DDRGK1, DEGS1, DEGS2, DENND5B, DERL1, DERL2, DERL3, DGAT1, DGAT2, DGAT2L6, DGCR2, DGKE, DHCR24, DHCR7, DHODH, DHRS3, DHRS7B, DIO1, DIO2, DIO3, DIPK1A, DIPK1B, DIPK1C, DISP1, DISP2, DISP3
22. DLK1, DLK2, DLL1, DLL3, DLL4, DMAC1, DMPK, DNAJB12, DNAJB14, DNAJC1, DNAJC14, DNAJC15, DNAJC16, DNAJC18, DNAJC19, DNAJC22, DNAJC25, DNAJC30, DNAJC4, DNER, DOLK, DOLPP1, DPAGT1, DPM2, DPM3, DPP10, DPP4, DPP6, DPY19L1, DPY19L2, DPY19L2P1, DPY19L2P2, DPY19L3, DPY19L4, DRAM1, DRAM2, DRD1, DRD2, DRD3, DRD4, DRD5, DSC1, DSC2, DSC3, DSCAM, DSCAML1, DSE, DSEL, DSG1, DSG2
23. DSG3, DSG4, DUOX1, DUOX2, DUOXA1, DUOXA2, DYNAP, DYSF, EBAG9, EBP, EBPL, ECE1, ECE2, ECEL1, ECSCR, EDA, EDA2R, EDAR, EDEM1, EDNRA, EDNRB, EEF1AKMT4-ECE2, EFNB1, EFNB2, EFNB3, EGF, EGFR, EI24, EIF2AK3, ELAPOR1, ELAPOR2, ELFN1, ELFN2, ELOVL1, ELOVL2, ELOVL3, ELOVL4, ELOVL5, ELOVL6, ELOVL7, EMB, EMC1, EMC10, EMC3, EMC4, EMC6, EMC7, EMCN, EMD, EMP1
24. EMP2, EMP3, ENG, ENPEP, ENPP1, ENPP3, ENPP4, ENPP5, ENPP7, ENTPD1, ENTPD2, ENTPD3, ENTPD4, ENTPD6, ENTPD7, ENTPD8, ENTREP1, ENTREP2, ENTREP3, EPCAM, EPGN, EPHA1, EPHA10, EPHA2, EPHA3, EPHA4, EPHA5, EPHA6, EPHA7, EPHA8, EPHB1, EPHB2, EPHB3, EPHB4, EPHB6, EPHX1, EPHX3, EPHX4, EPOR, EQTN, ERAP1, ERAP2, ERBB2, ERBB3, ERBB4, EREG, ERG28, ERGIC1, ERGIC2, ERGIC3
25. ERLIN1, ERLIN2, ERLN, ERMAP, ERMARD, ERMP1, ERN1, ERN2, ERVFC1, ERVFRD-1, ERVK-18, ERVK-19, ERVK-21, ERVK-24, ERVK-25, ERVK-6, ERVK-7, ERVK-8, ERVK-9, ERVK13-1, ERVMER34-1, ERVPABLB-1, ERVS71-1, ERVV-1, ERVV-2, ERVW-1, ESAM, ESYT1, ESYT2, ESYT3, EVA1A, EVA1B, EVA1C, EVC, EVC2, EVI2A, EVI2B, EXD2, EXT1, EXT2, EXTL1, EXTL2, EXTL3, F11R, F2R, F2RL1, F2RL2, F2RL3, F3, FA2H
26. FAAH, FAAH2, FADS1, FADS2, FADS2B, FADS3, FADS6, FAIM2, FAM118A, FAM151A, FAM156A, FAM162A, FAM162B, FAM163A, FAM163B, FAM168B, FAM171A1, FAM171A2, FAM171B, FAM174A, FAM174B, FAM174C, FAM187A, FAM187B, FAM200A, FAM209A, FAM209B, FAM20B, FAM20C, FAM210A, FAM210B, FAM234A, FAM234B, FAM241A, FAM241B, FAM87A, FAM8A1, FAP, FAR1, FAR2, FAS, FASLG, FAT1, FAT2, FAT3, FAT4, FATE1, FAXC, FAXDC2, FBXW7-AS1
27. FCAMR, FCAR, FCER1A, FCER1G, FCER2, FCGR1A, FCGR1BP, FCGR2A, FCGR2B, FCGR2C, FCGR3A, FCGRT, FCMR, FCRL1, FCRL2, FCRL3, FCRL4, FCRL5, FCRL6, FDFT1, FER1L5, FER1L6, FFAR1, FFAR2, FFAR3, FFAR4, FGFR1, FGFR2, FGFR3, FGFR4, FGFRL1, FIBCD1, FICD, FIMP, FIS1, FITM1, FITM2, FKBP11, FKBP8, FKRP, FKTN, FLRT1, FLRT2, FLRT3, FLT1, FLT3, FLT3LG, FLT4, FLVCR1, FLVCR2
28. FMO1, FMO2, FMO3, FMO4, FMO5, FMO6P, FMR1NB, FNDC10, FNDC3A, FNDC3B, FNDC4, FNDC5, FNDC9, FOLH1, FOXRED1, FPR1, FPR2, FPR3, FRAS1, FREM2, FREY1, FRMD3, FRMD5, FRRS1, FRRS1L, FSHR, FUNDC1, FUNDC2, FURIN, FUT1, FUT10, FUT11, FUT2, FUT3, FUT4, FUT5, FUT6, FUT7, FUT8, FUT9, FXYD1, FXYD2, FXYD3, FXYD4, FXYD5, FXYD6, FXYD6P3, FXYD7, FZD1, FZD10
29. FZD2, FZD3, FZD4, FZD5, FZD6, FZD7, FZD8, FZD9, G6PC1, G6PC2, G6PC3, GABBR1, GABBR2, GABRA1, GABRA2, GABRA3, GABRA4, GABRA5, GABRA6, GABRB1, GABRB2, GABRB3, GABRD, GABRE, GABRG1, GABRG2, GABRG3, GABRP, GABRQ, GABRR1, GABRR2, GABRR3, GAFA1, GAL3ST1, GAL3ST2, GAL3ST3, GAL3ST4, GALNT1, GALNT10, GALNT11, GALNT12, GALNT13, GALNT14, GALNT15, GALNT16, GALNT17, GALNT18, GALNT2, GALNT3, GALNT4
30. GALNT5, GALNT6, GALNT7, GALNT8, GALNT9, GALNTL5, GALNTL6, GALR1, GALR2, GALR3, GAPT, GASK1B, GBGT1, GCGR, GCNT1, GCNT2, GCNT3, GCNT4, GCNT7, GDAP1, GDE1, GDPD1, GDPD2, GDPD3, GDPD4, GDPD5, GET1, GFRAL, GFY, GGCX, GGT1, GGT3P, GGT5, GGT6, GGT7, GGTA1, GHITM, GHR, GHRHR, GHSR, GIMAP1, GIMAP5, GINM1, GIPR, GJA1, GJA10, GJA3, GJA4, GJA5, GJA8
31. GJA9, GJB1, GJB2, GJB3, GJB4, GJB5, GJB6, GJB7, GJC1, GJC2, GJC3, GJD2, GJD3, GJD4, GJE1, GK, GK2, GLCE, GLDN, GLG1, GLIPR1, GLIPR1L2, GLMP, GLP1R, GLP2R, GLRA1, GLRA2, GLRA3, GLRB, GLT6D1, GLT8D1, GLT8D2, GNPTAB, GNRHR, GNRHR2, GOLGA5, GOLGB1, GOLIM4, GOLM1, GOLM2, GOLT1A, GOLT1B, GOSR1, GOSR2, GP1BA, GP1BB, GP5, GP6, GP9, GPA33
32. GPAA1, GPAT2, GPAT3, GPAT4, GPBAR1, GPER1, GPM6A, GPM6B, GPNMB, GPR101, GPR107, GPR108, GPR119, GPR12, GPR132, GPR135, GPR137, GPR137B, GPR137C, GPR139, GPR141, GPR142, GPR143, GPR146, GPR148, GPR149, GPR15, GPR150, GPR151, GPR152, GPR153, GPR155, GPR156, GPR157, GPR158, GPR160, GPR161, GPR162, GPR17, GPR171, GPR173, GPR174, GPR176, GPR179, GPR18, GPR180, GPR182, GPR183, GPR19, GPR20
33. GPR21, GPR22, GPR25, GPR26, GPR27, GPR3, GPR31, GPR32, GPR32P1, GPR33, GPR34, GPR35, GPR37, GPR37L1, GPR39, GPR4, GPR42, GPR45, GPR50, GPR52, GPR55, GPR6, GPR61, GPR62, GPR63, GPR65, GPR68, GPR75, GPR78, GPR82, GPR83, GPR84, GPR85, GPR87, GPR88, GPR89A, GPR89B, GPRC5A, GPRC5B, GPRC5C, GPRC5D, GPRC6A, GPX8, GRAMD1A, GRAMD1B, GRAMD1C, GRAMD2A, GRAMD4, GREB1, GREB1L
34. GRIA1, GRIA2, GRIA3, GRIA4, GRID1, GRID2, GRIK1, GRIK2, GRIK3, GRIK4, GRIK5, GRIN1, GRIN2A, GRIN2B, GRIN2C, GRIN2D, GRIN3A, GRIN3B, GRINA, GRM1, GRM2, GRM3, GRM4, GRM5, GRM6, GRM7, GRM8, GRPR, GSG1, GSG1L, GSG1L2, GTSCR1, GUCY2C, GUCY2D, GUCY2F, GXYLT1, GXYLT2, GYPA, GYPB, GYPC, GYPE, HACD1, HACD2, HACD3, HACD4, HAS1, HAS2, HAS3, HAVCR1, HAVCR2
35. HBEGF, HCAR1, HCAR2, HCAR3, HCN1, HCN2, HCN3, HCN4, HCRTR1, HCRTR2, HCST, HECTD4, HEG1, HEPACAM, HEPACAM2, HEPH, HEPHL1, HERPUD1, HERPUD2, HERVK, HFE, HGSNAT, HHAT, HHATL, HHLA2, HIDE1, HIGD1A, HIGD1B, HIGD1C, HIGD2A, HIGD2B, HILPDA, HLA-A, HLA-B, HLA-C, HLA-DMA, HLA-DMB, HLA-DOA, HLA-DOB, HLA-DPA1, HLA-DPB1, HLA-DQA1, HLA-DQA2, HLA-DQB1, HLA-DQB2, HLA-DRA, HLA-DRB1, HLA-DRB3, HLA-DRB4, HLA-DRB5
36. HLA-E, HLA-F, HLA-G, HLA-H, HM13, HMGCR, HMOX1, HMOX2, HPN, HRCT1, HRH1, HRH2, HRH3, HRH4, HRK, HS2ST1, HS3ST2, HS3ST3A1, HS3ST3B1, HS3ST4, HS3ST5, HS3ST6, HS6ST1, HS6ST2, HS6ST3, HSD11B1, HSD17B12, HSD17B2, HSD17B7, HSD3B1, HSD3B2, HSD3B7, HTR1A, HTR1B, HTR1D, HTR1E, HTR1F, HTR2A, HTR2B, HTR2C, HTR3A, HTR3B, HTR3C, HTR3D, HTR3E, HTR4, HTR5A, HTR6, HTR7, HTRA2
37. HVCN1, HYAL4, ICAM1, ICAM2, ICAM3, ICAM4, ICAM5, ICMT, ICOS, ICOSLG, IER3, IER3IP1, IFI27, IFI27L1, IFI27L2, IFI6, IFITM1, IFITM10, IFITM2, IFITM3, IFITM5, IFNAR1, IFNAR2, IFNGR1, IFNGR2, IFNLR1, IGDCC3, IGDCC4, IGF1R, IGF2R, IGFLR1, IGHA1, IGHA2, IGHD, IGHE, IGHG1, IGHG2, IGHG3, IGHG4, IGHM, IGSF1, IGSF11, IGSF23, IGSF3, IGSF5, IGSF6, IGSF8, IGSF9, IGSF9B, IKBIP
38. IL10RA, IL10RB, IL11RA, IL12RB1, IL12RB2, IL13RA1, IL13RA2, IL15RA, IL17RA, IL17RB, IL17RC, IL17RD, IL17RE, IL18R1, IL18RAP, IL1R1, IL1R2, IL1RAP, IL1RAPL1, IL1RAPL2, IL1RL1, IL1RL2, IL20RA, IL20RB, IL21R, IL22RA1, IL23R, IL27RA, IL2RA, IL2RB, IL2RG, IL31RA, IL3RA, IL4R, IL5RA, IL6R, IL6ST, IL7R, IL9R, ILDR1, ILDR2, ILVBL, IMMP2L, IMMT, IMPG2, INAFM1, INAFM2, INSIG1, INSIG2, INSR
39. INSRR, INTS1, INTS2, INTS5, IRAG1, IRAG2, ISLR2, ITFG1, ITGA1, ITGA10, ITGA11, ITGA2, ITGA2B, ITGA3, ITGA4, ITGA5, ITGA6, ITGA7, ITGA8, ITGA9, ITGAD, ITGAE, ITGAL, ITGAM, ITGAV, ITGAX, ITGB1, ITGB2, ITGB3, ITGB4, ITGB5, ITGB6, ITGB7, ITGB8, ITM2A, ITM2B, ITM2C, ITPR1, ITPR2, ITPR3, ITPRIP, ITPRIPL1, ITPRIPL2, IYD, IZUMO1, IZUMO2, IZUMO3, JAG1, JAG2, JAGN1
40. JAM2, JAM3, JAML, JKAMP, JPH1, JPH2, JPH3, JPH4, JTB, KANTR, KASH5, KCNA1, KCNA10, KCNA2, KCNA3, KCNA4, KCNA5, KCNA6, KCNA7, KCNB1, KCNB2, KCNC1, KCNC2, KCNC3, KCNC4, KCND1, KCND2, KCND3, KCNE1, KCNE2, KCNE3, KCNE4, KCNE5, KCNF1, KCNG1, KCNG2, KCNG3, KCNG4, KCNH1, KCNH2, KCNH3, KCNH4, KCNH5, KCNH6, KCNH7, KCNH8, KCNJ1, KCNJ10, KCNJ11, KCNJ12
41. KCNJ13, KCNJ14, KCNJ15, KCNJ16, KCNJ18, KCNJ2, KCNJ3, KCNJ4, KCNJ5, KCNJ6, KCNJ8, KCNJ9, KCNK1, KCNK10, KCNK12, KCNK13, KCNK15, KCNK16, KCNK17, KCNK18, KCNK2, KCNK3, KCNK4, KCNK5, KCNK6, KCNK7, KCNK9, KCNMA1, KCNMB1, KCNMB2, KCNMB3, KCNMB4, KCNN1, KCNN2, KCNN3, KCNN4, KCNQ1, KCNQ2, KCNQ3, KCNQ4, KCNQ5, KCNS1, KCNS2, KCNS3, KCNT1, KCNT2, KCNU1, KCNV1, KCNV2, KCT2
42. KDELR1, KDELR2, KDELR3, KDR, KDSR, KEL, KHDC1, KIAA0040, KIAA0319, KIAA0319L, KIAA1549, KIAA1549L, KIAA2013, KIDINS220, KIR2DL1, KIR2DL2, KIR2DL3, KIR2DL4, KIR2DL5A, KIR2DL5B, KIR2DS1, KIR2DS2, KIR2DS3, KIR2DS4, KIR2DS5, KIR3DL1, KIR3DL2, KIR3DL3, KIR3DS1, KIRREL1, KIRREL2, KIRREL3, KISS1R, KIT, KITLG, KL, KLB, KLHDC7A, KLRB1, KLRC1, KLRC2, KLRC3, KLRC4, KLRD1, KLRF1, KLRF2, KLRG1, KLRG2, KLRK1, KMO
43. KNCN, KREMEN1, KREMEN2, KRT10-AS1, KRTCAP2, KRTCAP3, KTN1, L1CAM, LAG3, LAIR1, LAMP1, LAMP2, LAMP3, LAMP5, LAPTM4A, LAPTM4B, LAPTM5, LARGE1, LARGE2, LASP1NB, LAT, LAT2, LAX1, LAYN, LBR, LCLAT1, LCT, LCTL, LDAF1, LDLR, LDLRAD1, LDLRAD2, LDLRAD3, LDLRAD4, LEMD1, LEMD2, LEMD3, LEPR, LEPROT, LEPROTL1, LETM1, LETM2, LETMD1, LFNG, LGR4, LGR5, LGR6, LHCGR, LHFPL1, LHFPL2
44. LHFPL3, LHFPL4, LHFPL5, LHFPL6, LHFPL7, LIFR, LILRA1, LILRA2, LILRA4, LILRA5, LILRA6, LILRB1, LILRB2, LILRB3, LILRB4, LILRB5, LIM2, LIME1, LINC00052, LINC00301, LINC00477, LINC00596, LINC00862, LINC02912, LINGO1, LINGO2, LINGO3, LINGO4, LMAN1, LMAN1L, LMAN2, LMAN2L, LMBR1, LMBR1L, LMBRD1, LMBRD2, LMF1, LMF2, LMTK2, LMTK3, LNPEP, LNPK, LPAR1, LPAR2, LPAR3, LPAR4, LPAR5, LPAR6, LPCAT1, LPCAT2
45. LPCAT3, LPCAT4, LPGAT1, LRAT, LRBA, LRCH4, LRFN1, LRFN2, LRFN3, LRFN4, LRFN5, LRIG1, LRIG2, LRIG3, LRIT1, LRIT2, LRIT3, LRP1, LRP10, LRP11, LRP12, LRP1B, LRP2, LRP3, LRP4, LRP5, LRP6, LRP8, LRRC15, LRRC19, LRRC24, LRRC25, LRRC26, LRRC3, LRRC32, LRRC37A, LRRC37A2, LRRC37A3, LRRC37B, LRRC38, LRRC3B, LRRC3C, LRRC4, LRRC4B, LRRC4C, LRRC52, LRRC53, LRRC55, LRRC59, LRRC66
46. LRRC70, LRRC8A, LRRC8B, LRRC8C, LRRC8D, LRRC8E, LRRN1, LRRN2, LRRN3, LRRN4, LRRN4CL, LRRTM1, LRRTM2, LRRTM3, LRRTM4, LRTM1, LRTM2, LSMEM1, LSMEM2, LSR, LST1, LTB, LTB4R, LTB4R2, LTBR, LTC4S, LTK, LVRN, LY6G6F, LY75, LY9, LYSET, LYSMD3, LYSMD4, LYVE1, M6PR, MACO1, MADCAM1, MAG, MAGT1, MAJIN, MAL, MAL2, MALL, MALRD1, MAMDC4, MAN1A1, MAN1A2, MAN1B1, MAN1C1
47. MAN2A1, MAN2A2, MANBAL, MANEA, MANEAL, MANSC1, MANSC4, MAOA, MAOB, MARCHF1, MARCHF11, MARCHF2, MARCHF3, MARCHF4, MARCHF5, MARCHF6, MARCHF8, MARCHF9, MARCO, MARVELD1, MARVELD2, MARVELD3, MAS1, MAS1L, MAVS, MBOAT1, MBOAT2, MBOAT4, MBOAT7, MBTPS1, MBTPS2, MC1R, MC2R, MC3R, MC4R, MC5R, MCAM, MCEMP1, MCHR1, MCHR2, MCL1, MCOLN1, MCOLN2, MCOLN3, MCTP1, MCTP2, MCU, MCUB, MCUR1, MEGF10
48. MEGF11, MEGF8, MEGF9, MEP1A, MEP1B, MERTK, MEST, MET, METTL25B, MFAP3, MFAP3L, MFF, MFN1, MFN2, MFNG, MFRP, MFSD1, MFSD10, MFSD11, MFSD12, MFSD13A, MFSD14A, MFSD14B, MFSD14CP, MFSD2A, MFSD2B, MFSD3, MFSD4A, MFSD4B, MFSD5, MFSD6, MFSD6L, MFSD8, MFSD9, MGAM, MGAM2, MGARP, MGAT1, MGAT2, MGAT3, MGAT4A, MGAT4B, MGAT4C, MGAT4D, MGAT5, MGAT5B, MGST1, MGST2, MGST3, MIA2
49. MIA3, MICA, MICB, MICOS10, MICOS13, MIEF1, MIEF2, MIGA1, MIGA2, MILR1, MINAR1, MINAR2, MIP, MIR17HG, MISFA, MLANA, MLC1, MLEC, MLNR, MMD, MMD2, MME, MMEL1, MMGT1, MMP14, MMP15, MMP16, MMP23B, MMP24, MOG, MOGAT1, MOGAT2, MOGAT3, MOGS, MOSMO, MOSPD1, MOSPD2, MOSPD3, MOXD1, MPC1, MPC1L, MPC2, MPDU1, MPEG1, MPIG6B, MPL, MPPE1, MPV17, MPV17L, MPV17L2
50. MPZ, MPZL1, MPZL2, MPZL3, MR1, MRAP, MRAP2, MRC1, MRC2, MRGPRD, MRGPRE, MRGPRF, MRGPRG, MRGPRX1, MRGPRX2, MRGPRX3, MRGPRX4, MRLN, MROH7, MRS2, MS4A1, MS4A10, MS4A12, MS4A13, MS4A14, MS4A15, MS4A18, MS4A2, MS4A3, MS4A4A, MS4A4E, MS4A5, MS4A6A, MS4A6E, MS4A7, MS4A8, MSLNL, MSMO1, MSR1, MST1R, MT-ATP6, MT-ATP8, MT-CO1, MT-CO2, MT-CO3, MT-CYB, MT-ND1, MT-ND2, MT-ND3, MT-ND4
51. MT-ND4L, MT-ND5, MT-ND6, MTARC1, MTCH1, MTCH2, MTCL3, MTDH, MTFP1, MTLN, MTNAP1, MTNR1A, MTNR1B, MTX1, MUC1, MUC12, MUC13, MUC15, MUC16, MUC17, MUC21, MUC22, MUC3A, MUC3B, MUC4, MUCL3, MUL1, MUSK, MXRA7, MXRA8, MYADM, MYADML2, MYMK, MYMX, MYO9A, MYOF, MYORG, MYRF, MYRFL, NAALAD2, NAALADL1, NAALADL2, NAGPA, NALCN, NALF1, NALF2, NAT14, NAT8, NAT8B, NAT8L
52. NCAM1, NCAM2, NCEH1, NCKAP1, NCKAP1L, NCLN, NCMAP, NCR1, NCR2, NCR3, NCR3LG1, NCSTN, NDC1, NDFIP1, NDFIP2, NDST1, NDST2, NDST3, NDST4, NDUFA1, NDUFA11, NDUFA13, NDUFA3, NDUFA4, NDUFB1, NDUFB11, NDUFB3, NDUFB4, NDUFB5, NDUFB6, NDUFB8, NDUFC1, NDUFC2, NDUFC2-KCTD14, NECTIN1, NECTIN2, NECTIN3, NECTIN4, NEMP1, NEMP2, NEO1, NETO1, NETO2, NFAM1, NFASC, NFE2L1, NFXL1, NGFR, NINJ1, NINJ2
53. NIPA1, NIPA2, NIPAL1, NIPAL2, NIPAL3, NIPAL4, NKAIN1, NKAIN2, NKAIN3, NKAIN4, NKG7, NKPD1, NLGN1, NLGN2, NLGN3, NLGN4X, NLGN4Y, NMBR, NMUR1, NMUR2, NNT, NOC4L, NOMO1, NOMO2, NOMO3, NOTCH1, NOTCH2, NOTCH3, NOTCH4, NOX1, NOX3, NOX4, NOX5, NPBWR1, NPBWR2, NPC1, NPC1L1, NPDC1, NPFFR1, NPFFR2, NPHS1, NPIPB11, NPIPB12, NPIPB13, NPIPB3, NPIPB4, NPIPB5, NPR1, NPR2, NPR3
54. NPSR1, NPTN, NPTXR, NPY1R, NPY2R, NPY4R, NPY4R2, NPY5R, NPY6R, NRAC, NRCAM, NRG1, NRG2, NRG3, NRG4, NRM, NRP1, NRP2, NRROS, NRSN1, NRSN2, NRXN1, NRXN2, NRXN3, NSDHL, NSG1, NSG2, NTRK1, NTRK2, NTRK3, NTSR1, NTSR2, NUP210, NUP210L, NUS1, NXPE2, NYNRIN, OCA2, OCLN, OCSTAMP, ODF4, ODR4, OGFOD3, OLR1, OMA1, OPA1, OPALIN, OPN1LW, OPN1MW, OPN1MW2